CDK4
Organism: Homo sapiens

Complexes listed under this subunit:
- p19-Cdk4 complex: CDK4, CDKN2D [Compleat; PMID 7739547]
- p16-cyclin D2-CDK4 complex: CDK4, CCND2, CDKN2A [CORUM; PMID 7739547]
- p19-Cdk4-cyclinD2 complex: CDK4, CCND2, CDKN2D [Compleat; PMID 7739547]
- p16-cyclin D2-CDK4 complex: CDK4, CCND2, CDKN2A [Compleat; PMID 7739547]
- p34(SEI-1)-CDK4-CyclinD2 complex: CDK4, CCND2, SERTAD1 [CORUM, Compleat; PMID 15065884]
- CyclinD1-CDK4-p21 complex: CDK4, CCND1, CDKN1A [CORUM, Compleat, PDB; PMID 9467962; PDB:6p8h]
- CCND2-CDK4 complex: CDK4, CCND2 [CORUM, Compleat, ComplexPortal, KEGG-MEDICUS; PMID 9325318, 14755292, 9447971]
- CCND3-CDK4 complex: CDK4 x2, CCND3 x2 [CORUM, Compleat, ComplexPortal, KEGG-MEDICUS, PDB; PMID 9447971, 14755292; PDB:7sj3, PDB:3g33]
- CyclinD/CDK4: CDK4 x2, CCND1 x2 [CORUM, Compleat, ComplexPortal, KEGG-MEDICUS, PDB, SIGNOR; PMID 9447971, 14755292, 12588994, 15735718; PDB:2w9z, PDB:2w9f, PDB:9csk, PDB:2w96, PDB:2w99]